noscapine biosynthesis

Organisms with evidence: Papaver somniferum, Thalictrum flavum subsp. glaucum, Eschscholzia californica, Coptis japonica, Argemone mexicana
Source: MetaCyc

Identifier: PWY-7138
Pathway class: Alkaloid Biosynthesis
Expected taxonomic range: Viridiplantae

Reaction steps:
1. oxygen + (S)-reticuline => H+ + hydrogen peroxide + (S)-scoulerine (EC 1.21.3.3; RETICULINE-OXIDASE-RXN)
   enzyme: reticuline oxidase [Papaver somniferum], encoded by BBE1 (P93479); cofactors: FAD
   enzyme: (S)-reticuline oxidase [Thalictrum flavum], encoded by BBE (Q5C9L3); cofactors: FAD
   enzyme: (S)-reticuline oxidase, gene not recorded (protein berberine bridge enzyme); cofactors: FAD; inhibited by (S)-norreticuline, jatrorrhizine, (S)-scoulerine, diethyldithiocarbamate, o-phenanthroline, (S)-coreximine, EDTA, berberine
   enzyme: (S)-reticuline oxidase [Eschscholzia californica], encoded by BBE (P30986); cofactors: FAD
2. S-adenosyl-L-methionine + (S)-scoulerine => H+ + S-adenosyl-L-homocysteine + (S)-tetrahydrocolumbamine (EC 2.1.1.117; 2.1.1.117-RXN)
   enzyme: (S)-scoulerine 9-O-methyltransferase, gene not recorded; inhibited by S-adenosyl-L-homocysteine, Cu2+
   enzyme: S-adenosyl-L-methionine: (S)-scoulerine-9-O-methyltransferase, gene not recorded (protein scoulerine 9-O-methyltransferase); inhibited by berberine (uncompetitive), palmatine, Ca2+, Mn2+, Cu2+, p-chloromercuribenzoate
   enzyme: (S)-scoulerine 9-O-methyltransferase [Papaver somniferum], encoded by SOMT1 (I3V6A7)
   enzyme: (S)-scoulerine 9-O-methyltransferase [Eschscholzia californica], encoded by G3OMT (C3SBS3)
   enzyme: S-adenosyl-L-methionine: (S)-scoulerine-9-O-methyltransferase [Coptis japonica], encoded by SMT
   enzyme: S-adenosyl-L-methionine: (S)-scoulerine-9-O-methyltransferase [Papaver somniferum], encoded by SOMT1 (I3V6A7)
3. (S)-tetrahydrocolumbamine + oxygen + a reduced [NADPH-hemoprotein reductase] => (S)-canadine + 2 H2O + an oxidized [NADPH-hemoprotein reductase] (EC 1.14.19.68; 1.1.3.36-RXN)
   enzyme: (S)-canadine synthase [Argemone mexicana], encoded by CYP719A13 (B1NF19)
   enzyme: (S)-canadine synthase, gene not recorded; inhibited by (S)-scoulerine (competitive), columbamine
   enzyme: (S)-canadine synthase [Papaver somniferum], encoded by CYP719A21 (I3PLQ9)
   enzyme: (S)-canadine synthase [Coptis japonica], encoded by CYP719A1
4. S-adenosyl-L-methionine + (S)-canadine => (S)-N-methylcanadine + S-adenosyl-L-homocysteine (EC 2.1.1.122; RXN-13806)
   enzyme: (S)-canadine N-methyltransferase, gene not recorded
   enzyme: (S)-canadine N-methyltransferase [Papaver somniferum], encoded by TNMT; located in cytosol
5. (S)-N-methylcanadine + a reduced [NADPH-hemoprotein reductase] + oxygen => (S)-1-hydroxy-N-methylcanadine + an oxidized [NADPH-hemoprotein reductase] + H2O (EC 1.14.14.166; RXN-13807)
   enzyme: (S)-N-methylcanadine 1-hydroxylase [Papaver somniferum], encoded by CYP82Y1 (I3PLR1)
6. (S)-1-hydroxy-N-methylcanadine + oxygen + a reduced [NADPH-hemoprotein reductase] => (13S,14R)-1,13-dihydroxy-N-methylcanadine + H2O + an oxidized [NADPH-hemoprotein reductase] (EC 1.14.14.163; RXN-19906)
   enzyme: (S)-1-hydroxy-N-methylcanadine 13-hydroxylase [Papaver somniferum], encoded by CYP82X2 (I3PLR0)
7. acetyl-CoA + (13S,14R)-1,13-dihydroxy-N-methylcanadine => (13S,14R)-13-O-acetyl-1-hydroxy-N-methylcanadine + coenzyme A (EC 2.3.1.285; RXN-19905)
   enzyme: (13S,14R)-1,13-dihydroxy-N-methylcanadine 13-O-acetyltransferase [Papaver somniferum], encoded by AT1 (I3PLR4)
8. (13S,14R)-13-O-acetyl-1-hydroxy-N-methylcanadine + oxygen + a reduced [NADPH-hemoprotein reductase] => (13S,14R)-13-O-acetyl-1,8-dihydroxy-N-methylcanadine + H2O + an oxidized [NADPH-hemoprotein reductase] (EC 1.14.14.167; RXN-13808)
   enzyme: (13S,14R)-13-O-acetyl-1-hydroxy-N-methylcanadine 8-hydroxylase [Papaver somniferum], encoded by CYP82X1 (I3V6B7)
9. (13S,14R)-13-O-acetyl-1,8-dihydroxy-N-methylcanadine => 3-O-acetyl-4'-O-demethylpapaveroxine + H+ (RXN-13809; spontaneous)
10. S-adenosyl-L-methionine + 3-O-acetyl-4'-O-demethylpapaveroxine => 3-O-aceylpapaveroxine + S-adenosyl-L-homocysteine + H+ (EC 2.1.1.352; RXN-13810)
   enzyme: 3-O-acetyl-4'-O-demethylpapaveroxine 4'-O-methyltransferase [Papaver somniferum], encoded by OMT3 (I3PLQ7), OMT2 (I3PLQ6), 6OMT
11. 3-O-aceylpapaveroxine + H2O => narcotine hemiacetal + acetate + H+ (EC 3.1.1.105; RXN-13811; spontaneous)
   enzyme: 3-O-aceylpapaveroxine carboxylesterase [Papaver somniferum], encoded by CXE1 (I3PLR2)
12. narcotine hemiacetal + NAD+ => noscapine + NADH + H+ (EC 1.1.1.415; RXN-13812)
   enzyme: noscapine synthase [Papaver somniferum], encoded by NOS (I3PLR3)

Genes (18): BBE1, BBE, SOMT1, G3OMT, SMT, CYP719A13, CYP719A21, CYP719A1, TNMT, CYP82Y1, CYP82X2, AT1, CYP82X1, OMT3, OMT2, 6OMT, CXE1, NOS
